# Queuosine in tRNA(Asp)
KEGG compound C02905

## Reactions
GDP-mannose + Queuosine in tRNA(Asp) <=> GDP + O-4''-alpha-D-Mannosylqueuosine in tRNA(Asp) (R04082, EC 2.4.1.110)
